(-)-cotinine (Homo sapiens): relations recorded in HumanCyc
Pathway Commons derived these pairs by rule from the database's reactions. Any PMIDs belong to those reactions, and may not test the pair.

(-)-cotinine is used to produce 5'-Hydroxycotinine [PMID 10409404]; CHEBI:35433 [PMID 13932077]; N'-Hydroxymethylnorcotinine [PMID 8079500, 10409404]; UDP(3-) [PMID 12433823, 14570768]; cotinine N-oxide [PMID 3443673, 8301571, 12376133]; trans-3-hydroxycotinine [PMID 2362266, 3557628, 13872096].
(-)-cotinine reacts with UDP-alpha-D-glucuronate(3-) [PMID 12433823, 14570768].